ANT1-TG cardiomyocytes are highly sensitive to the TLR4-mediated AKT pathway activated by exHSP27
Adenine Nucleotide Translocase 1 Expression Is Coupled to the HSP27-Mediated TLR4 Signaling in Cardiomyocytes. Julia Winter, et al. Cells. 2019 Dec;8(12):1588. PMC6952976, Figure 8

ANT1-TG cardiomyocytes are highly sensitive to the TLR4-mediated AKT pathway activated by exHSP27. HSP27 is a component of the ANT1-specific protein-protein network, which disappears during hypoxia. ANT1-TG cardiomyocytes react to hypoxia with an increased release of HSP27 protein. This extracellular HSP27 activates TLR4 and downstream AKT signaling. The HSP27-mediated TLR4 signaling subsequently induces HSP27 and ANT1 expression that support the stabilization of ∆ψm and the inhibition of caspase-3/7 activity, thereby leading to cell protection. Blue arrows indicate activation/increase, red lines indicate inhibition, and dashed arrows indicate release.

Text mining of the figure suggests these Homo sapiens genes: HSPB1, SLC25A4, CASP3, TLR4
